Dmrt2 (MGI:MGI:1330307)
Organism: Mus musculus
Type: Gene Ontology causal activity model

Annotated activities:
- Dmrt2 has identical protein binding; input Dmrt2 [physical interaction: PMID 17605809]
- Dmrt2 acts causally upstream of or within embryonic skeletal system development (results in development of axial skeleton) [mutant phenotype: PMID 16387292]
- Dmrt2 acts causally upstream of or within positive regulation of myotome development [mutant phenotype: PMID 16387292]
- Dmrt2 acts causally upstream of or within regulation of somitogenesis [genetic interaction, mutant phenotype: PMID 17974128]
- Dmrt2 acts causally upstream of or within not left/right pattern formation (occurs in embryo) [mutant phenotype: PMID 21203428]
- Dmrt2 has sequence-specific DNA binding [direct assay: PMID 17605809]
Other statements:
- Dmrt2 (located in nucleus) [sequence orthology: PMID 10021344]